Reaction: orotate (MNXM235) + ubiquinol-0 (MNXM7856) = (S)-dihydroorotate (MNXM252) + ubiquinone-0 (MNXM7858)
Mass and charge balanced.

The same reaction in each source database:
- SABIO-RK: L-Dihydroorotate + 2,3-Dimethoxy-5-methyl-1,4-benzoquinone = Orotate + 2,3-Dimethoxy-5-methyl-1,4-benzoquinol

Names: dihydroorotate oxidase (fumarate)
EC numbers: 1.3.98.1 (dihydroorotate oxidase (fumarate))
Source identifiers: SABIO-RK 11281
MetaNetX MNXR130378
